Lipoprotein-releasing system transmembrane protein LolC (lolC, b1116, UniProt P0ADC3)

Organism: Escherichia coli K-12 MG1655
General function: protein localization to outer membrane
Specific function: Part of an ATP-dependent transport system LolCDE responsible for the release of lipoproteins targeted to the outer membrane from the inner membrane. Such a release is dependent of the sorting-signal (absence of an Asp at position 2 of the mature lipoprotein) and of LolA.

Gene Ontology:
Function: integral component of plasma membrane; lipoprotein transport; lipoprotein transporter activity; protein complex; protein localization to outer membrane